A KEGG ortholog group

Pathways:
* Viral genome structure (map03230)
* Viral replication (map03240)
* Virion - Coronavirus (map03262)
* Coronavirus disease - COVID-19 (map05171)

Functional classification:
* KEGG Orthology (KO) > Brite Hierarchies > Viral protein families > Viral proteins
* Viral proteins > +ssRNA viruses > Coronavirus

The ortholog described above: SARS coronavirus non-structural protein 4
KEGG ortholog K25014
Symbol: nsp4

References:
* Yoshimoto FK. The Proteins of Severe Acute Respiratory Syndrome Coronavirus-2 (SARS CoV-2 or n-COV19), the Cause of COVID-19. Protein J 39:198-216 (2020) doi:10.1007/s10930-020-09901-4
